Kinetic measurements of one enzymatic reaction
Escherichia coli: adenosylhomocysteine nucleosidase (EC 3.2.2.9), mtnN (P0AF12). Source: Mutational analysis of a nucleosidase involved in quorum-sensing autoinducer-2 biosynthesis (PMID 16101288).
  forward direction; rate law Michaelis-Menten; recombinant; pH 7, 22 °C; Km(5'-Deoxy-5'-(methylthio)adenosine) 8e-07 ± 2e-07 M, concentration(unknown compound) 3.125e-05 to 0.0875 mg/ml, kcat/Km(5'-Deoxy-5'-(methylthio)adenosine) 3.6e+06 ± 7e+05 M^-1 s^-1, concentration(5'-Deoxy-5'-(methylthio)adenosine) 7.5e-07 to 2.41e-05 M, kcat 3 ± 0.1 s^-1
  forward direction
Homo sapiens: methylthioadenosine nucleosidase (EC 3.2.2.16). Source: Studies on phosphate-activated 5'-methylthioadenosine nucleosidase from human placenta (PMID 631411).
  forward direction; tissue placenta; activated by Phosphate; pH 7.4, 37 °C; concentration(unknown compound) 0.0375 mg/ml, Activation constant(Phosphate) 0.0015 M, concentration(Phosphate) 0 to 0.015 M, concentration(5'-Deoxy-5'-(methylthio)adenosine) 0.0006 M
Lupinus luteus: methylthioadenosine nucleosidase (EC 3.2.2.16), MTAN (B6DX57). Source: 5'-Methylthioadenosine nucleosidase. Purification and characterization of the enzyme from Lupinus luteus seeds (PMID 6783408).
  forward direction; tissue seed; pH 8.3, 37 °C; Km(5'-Deoxy-5'-(methylthio)adenosine) 4.1e-07 M, concentration(5'-Deoxy-5'-(methylthio)adenosine) 5.6e-07 to 9e-06 M
  forward direction; tissue seed; rate law Competitive product inhibition; pH 8.3, 37 °C; concentration(5'-Deoxy-5'-(methylthio)adenosine) 0.0001 M, Ki(Adenine) 1.1e-05 M
  forward direction; tissue seed; rate law Product inhibition; pH 8.3, 37 °C; concentration(5'-Deoxy-5'-(methylthio)adenosine) 0.0001 M, Ki(5-Methylthio-D-ribose) 0.00106 M
  forward direction; tissue seed; inhibited by 3-Deazaadenine; rate law Inhibition; pH 8.3, 37 °C; concentration(5'-Deoxy-5'-(methylthio)adenosine) 2e-06 M, Ki(3-Deazaadenine) 1.9e-05 M, concentration(3-Deazaadenine) 0.0001 to 0.001 M
  forward direction; tissue seed; inhibited by Erythro-9-(2-hydroxy-3-nonyl)adenine; rate law Inhibition; pH 8.3, 37 °C; concentration(Erythro-9-(2-hydroxy-3-nonyl)adenine) 0.0001 to 0.001 M, Ki(Erythro-9-(2-hydroxy-3-nonyl)adenine) 3.7e-05 M, concentration(5'-Deoxy-5'-(methylthio)adenosine) 2e-06 M
  forward direction; tissue seed; inhibited by S-Adenosyl-L-homocysteine; rate law Inhibition; pH 8.3, 37 °C; Ki(S-Adenosyl-L-homocysteine) 0.000135 M, concentration(5'-Deoxy-5'-(methylthio)adenosine) 0.0001 M
  forward direction; tissue seed; inhibited by Sinefungin; rate law Inhibition; pH 8.3, 37 °C; Ki(Sinefungin) 0.000122 M, concentration(Sinefungin) 0.0001 to 0.001 M, concentration(5'-Deoxy-5'-(methylthio)adenosine) 2e-06 M
  forward direction; tissue seed; inhibited by Decoyinine; rate law Inhibition; pH 8.3, 37 °C; concentration(5'-Deoxy-5'-(methylthio)adenosine) 2e-06 M, Ki(Decoyinine) 0.000133 M, concentration(Decoyinine) 0.0001 to 0.001 M
  forward direction; tissue seed; inhibited by (S)-9-(2,3-Dihydroxypropyl)-adenine; rate law Inhibition; pH 8.3, 37 °C; Ki((S)-9-(2,3-Dihydroxypropyl)-adenine) 0.000638 M, concentration(5'-Deoxy-5'-(methylthio)adenosine) 2e-06 M, concentration((S)-9-(2,3-Dihydroxypropyl)-adenine) 0.0001 to 0.001 M
  forward direction; tissue seed; inhibited by Adenosine 5'-carboxamide; rate law Inhibition; pH 8.3, 37 °C; concentration(5'-Deoxy-5'-(methylthio)adenosine) 0.0001 M, Ki(Adenosine 5'-carboxamide) 0.000482 M

Reaction: H2O + 5'-Deoxy-5'-(methylthio)adenosine <-> Adenine + 5-Methylthio-D-ribose (SABIO-RK)
Pathways: Arginine and proline metabolism; Cysteine and methionine metabolism; Metabolic pathways
KEGG Reaction: R01401
MetaNetX Reaction: MNXR145713
Rhea Reaction: 13618